Olfr399 (MGI:MGI:3030233)
GO-CAM causal activity model. Organism: Mus musculus.

Annotated activities:
- Or3a4 acts causally upstream of or within G protein-coupled receptor signaling pathway [PMID 14611657]
- Or3a4 acts causally upstream of or within sensory perception of smell [PMID 14611657]
- Or3a4 has olfactory receptor activity [PMID 14611657]
Other statements:
- Or3a4 (located in membrane) [PMID 14611657]